8-epi-11-Hydroxyiridodial glucoside pentaacetate
KEGG compound C11667

Properties:
* Formula: C26H36O13
* Exact mass: 556.2156
* Mol weight: 556.5562

Classification:
* Lipids > PR  Prenol lipids > PR01 Isoprenoids > PR0102 C10 isoprenoids (monoterpenes) > PR010207 Iridoid, 10-alkyliridoid and secoiridoid monoterpenoids
* Glycosides > O-glycosides > Iridoid glycosides

Cross-references:
* PubChem: 13832
* ChEBI: 2327
* LIPIDMAPS: LMPR0102070032
* 3DMET: B04298
* NIKKAJI: J2.775.778B
